Secondary metabolite biosynthesis in Sarocladium attenuatum (Sheath rot disease fungus)

Class: Secondary metabolite biosynthesis

Member: Highly reducing polyketide synthase sarcA, gene sarcA (SACATT_006296), UniProt P0DYL1, EC 2.3.1.-
  Cofactors: pantetheine 4'-phosphate
  Function: Highly reducing polyketide synthase; part of the gene cluster that mediates the biosynthesis of the alkylresorcinols called sarocladones (PubMed:41636395). HR-PKS sarcA collaborates with the type III polyketide synthase sarcB to produce sarocladones A, B and C. The biosynthesis is initiated with the loading of an acetyl-CoA unit onto the ACP domain of sarcA by the AT domain. The KS domain then catalyzes Claisen condensation and the incorporation of a malonyl-CoA unit, also loaded by the AT domain. Subsequently, the diketide intermediate undergoes keto reduction, dehydration, and methylation catalyzed by the KR, DH, and MT domains, respectively. After an additional extension cycle and formation of the triketide intermediate, the MT domain catalyzes either a single or double methylation to yield mono- or alpha,alpha-gem-dimethylated intermediates. In both cases, the ACP-tethered acyl chain is likely transferred to CoA-thioester, which undergoes three further extension cycles with malonyl-CoA catalyzed by sarcB. Subsequently, aldol cyclization between C-2 and C-7 takes place to form resorcylic acid-containing intermediates, which can either undergo non-enzymatic decarboxylation to produce sarocladone A and sarocladone C or cyclization to generate sarocladone B (PubMed:41636395). The O-methyltransferase sarcD methylates the resorcinol phenol (10-OH) of sarocladone A, affording the methoxy analog sarocladone I. The FAD-dependent oxidoreductase sarcC then oxidizes the resorcinol core in sarocladone I at the C-11 position to generate sarocladone D. Sarsocladones E, F and G are probably artifacts arising from sarocladone D, and sarocladone H is likely a pathway shunt product that undergoes oxidation by sarcC (PubMed:41636395).
  Evidence for the pathway: experimental (PMID:41636395)
Member: Type III polyketide synthase sarcB, gene sarcB (SACATT_006293), UniProt P0DYL3, EC 2.3.1.-
  Function: Type III polyketide synthase; part of the gene cluster that mediates the biosynthesis of the alkylresorcinols called sarocladones (PubMed:41636395). SarcB collaborates with the highly reducing polyketide synthase sarcA to produce sarocladones A, B and C. The biosynthesis is initiated with the loading of an acetyl-CoA unit onto the ACP domain of sarcA by the AT domain. The KS domain then catalyzes Claisen condensation and the incorporation of a malonyl-CoA unit, also loaded by the AT domain. Subsequently, the diketide intermediate undergoes keto reduction, dehydration, and methylation catalyzed by the KR, DH, and MT domains, respectively. After an additional extension cycle and formation of the triketide intermediate, the MT domain catalyzes either a single or double methylation to yield mono- or alpha,alpha-gem-dimethylated intermediates. In both cases, the ACP-tethered acyl chain is likely transferred to CoA-thioester, which undergoes three further extension cycles with malonyl-CoA catalyzed by sarcB. Subsequently, aldol cyclization between C-2 and C-7 takes place to form resorcylic acid-containing intermediates, which can either undergo non-enzymatic decarboxylation to produce sarocladone A and sarocladone C or cyclization to generate sarocladone B (PubMed:41636395). The O-methyltransferase sarcD methylates the resorcinol phenol (10-OH) of sarocladone A, affording the methoxy analog sarocladone I. The FAD-dependent oxidoreductase sarcC then oxidizes the resorcinol core in sarocladone I at the C-11 position to generate sarocladone D. Sarsocladones E, F and G are probably artifacts arising from sarocladone D, and sarocladone H is likely a pathway shunt product that undergoes oxidation by sarcC (PubMed:41636395).
  Evidence for the pathway: experimental (PMID:41636395)
Member: FAD-dependent monooxygenase sarcC, gene sarcC (SACATT_006294), UniProt P0DYL4, EC 1.14.13.-
  Cofactors: FAD
  Function: FAD-dependent monooxygenase; part of the gene cluster that mediates the biosynthesis of the alkylresorcinols called sarocladones (PubMed:41636395). Within the pathway, sarcC is responsible for the oxidation of the resorcinol core in sarocladone I at the C-11 position to generate sarocladone D. It might also be involved in the synthesis of sarocladone H as a shunt product (PubMed:41636395). The biosynthesis of sarocladones begins with sarcA that collaborates with the type III polyketide synthase sarcB to produce sarocladones A, B and C. The O-methyltransferase sarcD methylates the resorcinol phenol (10-OH) of sarocladone A, affording the methoxy analog sarocladone I. The FAD-dependent oxidoreductase sarcC then oxidizes the resorcinol core in sarocladone I at the C-11 position to generate sarocladone D. Sarsocladones E, F and G are probably artifacts arising from sarocladone D, and sarocladone H is likely a pathway shunt product that undergoes oxidation by sarcC (PubMed:41636395).
  Evidence for the pathway: experimental (PMID:41636395)
